Lmbrd1 (MGI:MGI:1915671)
GO-CAM causal activity model. Organism: Mus musculus.

Annotated activities:
- Lmbrd1 has insulin receptor binding [direct assay: PMID 24078630]
- Lmbrd1 acts causally upstream of or within negative regulation of D-glucose import across plasma membrane (occurs in cardiac muscle cell) [mutant phenotype: PMID 24078630]
- Lmbrd1 acts causally upstream of or within insulin receptor internalization [mutant phenotype: PMID 24078630]
- Lmbrd1 acts causally upstream of or within negative regulation of phosphatidylinositol 3-kinase/protein kinase B signal transduction [mutant phenotype: PMID 24078630]
- Lmbrd1 acts causally upstream of or within negative regulation of insulin receptor signaling pathway (occurs in cardiac muscle cell) [mutant phenotype: PMID 24078630]
- Lmbrd1 acts causally upstream of or within not regulation of MAPK cascade [mutant phenotype: PMID 24078630]
Other statements:
- Lmbrd1 (located in clathrin-coated endocytic vesicle) [direct assay: PMID 24078630]
- Lmbrd1 (located in lysosome) [direct assay: PMID 24078630]
- Lmbrd1 (located in plasma membrane) [direct assay: PMID 24078630]